L-methionine biosynthesis via salvage pathway in Caldicellulosiruptor saccharolyticus (strain ATCC 43494 / DSM 8903 / Tp8T 6331)

Class: Amino-acid biosynthesis

Sub-pathway: L-methionine from S-methyl-5-thio-alpha-D-ribose 1-phosphate
Step 1 of 6: Methylthioribose-1-phosphate isomerase, gene mtnA (Csac_1923), UniProt A4XKS3, EC 5.3.1.23
  5-(methylsulfanyl)-alpha-D-ribose 1-phosphate = 5-(methylsulfanyl)-D-ribulose 1-phosphate [RHEA:19989]
  Function: Catalyzes the interconversion of methylthioribose-1-phosphate (MTR-1-P) into methylthioribulose-1-phosphate (MTRu-1-P).
  Evidence for the pathway: by sequence model
